Pathway: NAD(+) biosynthesis
Organism: Bacteroides thetaiotaomicron (strain ATCC 29148 / DSM 2079 / JCM 5827 / CCUG 10774 / NCTC 10582 / VPI-5482 / E50)

Class: Cofactor biosynthesis

Sub-pathway: deamido-NAD(+) from nicotinate D-ribonucleotide
Step 1 of 1: Probable nicotinate-nucleotide adenylyltransferase, gene nadD (BT_2011), UniProt Q8A675, EC 2.7.7.18
  nicotinate beta-D-ribonucleotide + ATP + H(+) = deamido-NAD(+) + diphosphate [RHEA:22860]
  Evidence for the pathway: by sequence model
